MNXR122509: RXN-8832.c

Reaction: 2-amino-5-methylphenol + O2 = H(+) + (2Z,4E)-2-amino-5-methyl-muconate semialdehyde
Mass and charge balanced.
Compounds:
- 2-amino-5-methylphenol (MNXM10361; metacycM:CPD-9147), C7H9NO, charge 0, SMILES CC1=CC=C(N)C(O)=C1
- O2 (MNXM735438; chebi:15379), O2, charge 0, SMILES O=O
- H(+) (MNXM1; mnx:PROTON), H, charge 1, SMILES [H+]
- (2Z,4E)-2-amino-5-methyl-muconate semialdehyde (MNXM8052; metacycM:CPD-9148), C7H8NO3, charge -1, SMILES C/C(C=O)=C\C=C(/N)C(=O)[O-]
EC numbers: 1.13.11.74 (2-aminophenol 1,6-dioxygenase)

The same reaction in each source database:
- MetaCyc RXN-8832: 2-amino-5-methylphenol + dioxygen => H+ + (2Z,4E)-2-amino-5-methyl-muconate semialdehyde
- ModelSEED rxn25179 (RXN-8832.c): O2 + 2-amino-5-methylphenol = 2-amino-5-methyl-muconate semialdehyde
